Ortholog: 3-ketosteroid 9alpha-monooxygenase subunit A
KEGG ortholog K15982
Symbol: kshA
EC: 1.14.15.30

Reactions catalysed:
- Androsta-1,4-diene-3,17-dione + 2 Reduced ferredoxin + 2 H+ + Oxygen <=> 9alpha-Hydroxyandrosta-1,4-diene-3,17-dione + 2 Oxidized ferredoxin + H2O (R09860)

Pathways:
- Steroid degradation (map00984)
- Metabolic pathways (map01100)
- Microbial metabolism in diverse environments (map01120)

Functional classification:
- Enzymes > 1. Oxidoreductases > 1.14  Acting on paired donors, with incorporation or reduction of molecular oxygen > 1.14.15  With reduced iron-sulfur protein as one donor, and incorporation of one atom of oxygen into the other donor > 1.14.15.30  3-ketosteroid 9alpha-monooxygenase

Genes in model organisms:
- Mycobacterium tuberculosis H37Rv: kshA

Cross-references:
- COG: COG4638

References:
- Capyk JK et al. Characterization of 3-ketosteroid 9{alpha}-hydroxylase, a Rieske oxygenase in the cholesterol degradation pathway of Mycobacterium tuberculosis. J Biol Chem 284:9937-46 (2009) doi:10.1074/jbc.M900719200
